Pathway figure: Parallel outline of several physiological roles of the TGFB/p38, mitogen-activated protein kinase (MAPK), and P13k/AKT/mTOR signaling pathways
Paper: A Comprehensive Review on MAPK: A Promising Therapeutic Target in Cancer. Cornelia Braicu, et al. Cancers (Basel). 2019 Oct;11(10):1618. PMC6827047, F1
Automatic matches of the figure's words to Homo sapiens gene names (unchecked): EGF, MTOR, EGFR, PTEN, PDK1, TSC2, TSC1, RHEB, MDM2, GRB2

Caption: Parallel outline of several physiological roles of the TGFβ/p38, mitogen-activated protein kinase (MAPK), and P13k/AKT/mTOR signaling pathways. The p38 mitogen-activated kinase can be activated following upstream cytokine stimulation of the TGFβ pathway, which can subsequently activate TP53 in normal physiological conditions. TGFβ activation of p38 is not dependent on canonical SMAD signaling, but rather on the TAB/TAK1 complex and the MKK3/6 mitogen-activated protein kinase kinases. The canonical MAPK kinase pathway initiates with an extracellular stimulus in the form of growth factors (GFs) that bind and activate receptor tyrosine kinases (RTKs) on the cell membrane. Downstream activation of RAS, RAF and MEK in that order converge in the activation of the ERK1/2 transcription factor activator. The P13K/AKT/mTOR cascade can also be activated via RTKs and RAS, and its main implications are related to metabolic signaling and protein synthesis that sustain cell growth. TGFβ: transforming growth factor beta 1; p38: p38 kinase; P13k: phosphoinositide-3-kinase; AKT: v-akt murine thymoma viral oncogene homolog 1; mTOR: mechanistic target of rapamycin kinase; TAB: TGF-beta activated kinase 1 binding protein 2; TAK1: TGF-beta activated kinase 1; MKK3/6: mitogen-activated protein kinase kinase 3; RAS: small G-protein; RAF: Raf oncogene; MEK: MAP kinse-ERK kinase; RTKs: Receptor tyrosine kinases.
